Candidate Homo sapiens genes, from OCR of the figure and alias matching: GDNF, GFRA1, RET, BCL2, CASP3

Caption: Schematic representation of the main signaling pathways involved in the neuroprotective action of GDNF on dopaminergic neurons. GDNF principally stimulates the binding of GFRα1 and Ret to trigger intracellular signaling cascades leading to pro-survival genes expression, calcium signaling and pro-apoptosis factors inhibition. Akt, protein kinase B; Bcl-2, B cell lymphoma 2; Casp-3, caspase 3; c-Src, proto-oncogene tyrosine-protein kinase Src; ERK, extracellular signal-regulated kinase; HO1, heme oxygenase 1; IP3, inositol tris-phosphate; JNK, c-Jun N-terminal kinase; MEK, mitogen extracellular signal-regulated kinase; NF-κB, nuclear factor kappa B; PI-3K, phosphatidylinositol 3 kinase; Raf, Raf kinase; ROS, reactive oxygen species. Dashed arrows indicate indirect stimulation or inhibition.
Paper: GDNF-based therapies, GDNF-producing interneurons, and trophic support of the dopaminergic nigrostriatal pathway. Implications for Parkinson’s disease. Xavier d’Anglemont de Tassigny, et al. Front Neuroanat. 2015;9:10. PMC4327623, F2
Pathway figure: The main signaling pathways involved in the neuroprotective action of GDNF on dopaminergic neurons
